Prevention of antipsychotic-induced hyperglycaemia by vitamin D: a data mining prediction followed by experimental exploration of the molecular mechanism
Prevention of antipsychotic-induced hyperglycaemia by vitamin D: a data mining prediction followed by experimental exploration of the molecular mechanism. Takuya Nagashima, et al. Sci Rep. 2016;6:26375. PMC4873813, F2

The insulin resistance pathway map in skeletal muscle cells was derived from the KEGG PATHWAY database (Entry No. map04931), with slight modifications. Changes in gene expression after oral quetiapine administration (500 mg/kg, 5 days of exposure with daily dosing) were investigated using GEO microarray data (GEO Accession No. GSE59923). Genes with expression levels measured in the microarray data are shown in green (significantly altered by quetiapine administration) or grey (not significantly altered by quetiapine administration). Ac-CoA = acetyl-coenzyme A. ACCβ = acetyl-coenzyme A carboxylase β. AMPK = AMP-activated protein kinase. AngII = angiotensin II. AS160 = Akt substrate of 160 kDa. Cer = ceramide. CPT1β = carnitine palmitoyltransferase 1 β. DAG = diacylglycerol. FATPs = fatty acid transport proteins. FFA = free fatty acid. GLUT4 = glucose transporter type 4. GS = glycogen synthase. GSK3 = glycogen synthase kinase 3. IKKβ = inhibitor of nuclear factor-kappa-B kinase subunit β. IL6 = interleukin 6. IMCL = intramyocellular lipid. iNOS = inducible nitric oxide synthase. INS = insulin. INSR = insulin receptor. IRS1 = insulin receptor substrate 1. ISPK1 = insulin-stimulated protein kinase 1. IκBα = nuclear factor-kappa-B inhibitor α. JNK1 = c-Jun N-terminal kinase 1. LCFA-CoA = long-chain fatty acyl-coenzyme A. mTOR = mechanistic target of rapamycin. NFκB = nuclear factor-κ-B. NO = nitric oxide. PI3K = phosphatidylinositol 3-kinase. PKC = protein kinase C. PP = protein phosphatase. PTPs = protein tyrosine phosphatases. ROS = reactive oxygen species. S6K = p70 ribosomal S6 kinase. SOCS3 = suppressor of cytokine signalling 3. STAT3 = signal transducer and activator of transcription 3. TNFR1 = tumor necrosis factor receptor 1. TNFα = tumor necrosis factor α. TRB3 = tribbles homolog 3.

Text mining of the figure suggests these Homo sapiens genes: INS, INSR, IRS1, AKT2, MTOR, IL6, STAT3, SOCS3, CPT1B, PC, CD36
Text mining of the figure suggests these Mus musculus genes: gs, Gs, Ps, Insr, Irs1, Akt2, Mtor, Il6, Stat3, Socs3, tp, Cpt1b, pc, pk, Cd36
